Curated chemical-gene interactions, Comparative Toxicogenomics Database
Organism: Mus musculus

The compound results in increased activity of protein:
- Casp3, Cat (PMID 21856409)

The compound results in increased expression of protein:
- Bax (PMID 21856409)

The compound results in decreased expression of protein:
- Bcl2 (PMID 21856409)

Compound: octyl gallate (MeSH C016627)
